RRAGC (Ras related GTP binding C)
Homo sapiens, PhosphoSitePlus regulatory sites

UniProt: Q9HB90

Modified sites with a known effect (2):
- S21 phosphorylation: GSYGAADsFPKDFGY | function: molecular association, regulation; phosphorylation | process: cell growth, induced; autophagy, inhibited | protein binding: Raptor (induced); mTOR (disrupted) | note: induces Ulk1 and p70S6K phosphorylation, regulates mTORC1 raptor complex stability | PMID 30552228
- T394 phosphorylation: KALTHNGtPRNAI__ | function: molecular association, regulation; phosphorylation | process: cell growth, induced; autophagy, inhibited | protein binding: Raptor (induced); mTOR (disrupted) | note: induces Ulk1 and p70S6K phosphorylation, regulates mTORC1 raptor complex stability | PMID 30552228
